Ortholog: beta-lactamase class A CTX-M
KEGG ortholog K18767
Symbol: blaCTX-M
EC: 3.5.2.6

[Reactions catalysed]
  Penicillin + H2O <=> Penicilloic acid (R06363)

[Pathways]
  beta-Lactam resistance (map01501)

[Functional classification]
  KEGG Orthology (KO) > Brite Hierarchies > Protein families: signaling and cellular processes > Antimicrobial resistance genes
  Enzymes > 3. Hydrolases > 3.5  Acting on carbon-nitrogen bonds, other than peptide bonds > 3.5.2  In cyclic amides > 3.5.2.6  beta-lactamase
  Antimicrobial resistance genes > Gene variants > beta-Lactamase genes > Class A [MT]
  Antimicrobial resistance: KEGG signatures [br01600.html] > Signature KOs for antimicrobial resistance

[Cross-references]
  COG: COG2367
  GO: 0008800

[References]
  Bauernfeind A et al. Sequences of beta-lactamase genes encoding CTX-M-1 (MEN-1) and CTX-M-2 and relationship of their amino acid sequences with those of other beta-lactamases. Antimicrob Agents Chemother 40:509-13 (1996) PMID:8834913
  Bradford PA. Extended-spectrum beta-lactamases in the 21st century: characterization, epidemiology, and detection of this important resistance threat. Clin Microbiol Rev 14:933-51, table of contents (2001) doi:10.1128/CMR.14.4.933-951.2001
